# lysosomal Pro-Xaa carboxypeptidase
EC 3.4.16.2
Class: Hydrolases > Acting on peptide bonds (peptidases) > Serine-type carboxypeptidases
Also called: angiotensinase C; lysosomal carboxypeptidase C; peptidylprolylamino acid carboxypeptidase; aminoacylproline carboxypeptidase; prolyl carboxypeptidase; carboxypeptidase P; proline-specific carboxypeptidase P; PCP

[Reaction]
Cleavage of a -Pro!Xaa bond to release a C-terminal amino acid

[Comment]
A lysosomal peptidase active at acidic pH that inactivates angiotensin II. Inhibited by diisopropyl fluorophosphate. In peptidase family S28 (Pro-X carboxypeptidase family).

[Orthologs]
lysosomal Pro-X carboxypeptidase (PRCP, K01285): human PRCP; Arabidopsis AT2G24280, AT5G22860, AT5G65760

[History]
EC 3.4.16.2 created 1972 as EC 3.4.12.4, transferred 1978 to EC 3.4.16.2

[References]
Walter R et al. Proline specific endo- and exopeptidases. Mol Cell Biochem 30:111-27 (1980) PMID:6991912
Odya CE and Erdos EG. Human prolylcarboxypeptidase. Methods Enzymol 80 Pt C:460-6 (1981) PMID:7341916
